# prostasin
KEGG ortholog K08664
Symbol: PRSS8
EC: 3.4.21.-

[Pathways]
  Cornified envelope formation (map04382)

[Functional classification]
  KEGG Orthology (KO) > Brite Hierarchies > Protein families: metabolism > Peptidases and inhibitors
  KEGG Orthology (KO) > Brite Hierarchies > Protein families: signaling and cellular processes > Glycosylphosphatidylinositol (GPI)-anchored proteins
  Peptidases and inhibitors > Serine peptidases > Family S1: chymotrypsin family
  Glycosylphosphatidylinositol (GPI)-anchored proteins > Enzymes

[Genes in model organisms]
  Homo sapiens (human): PRSS8
  Mus musculus (house mouse): Prss8
  Rattus norvegicus (rat): Prss8

[References]
  Tong Z et al. Prostasin, a membrane-anchored serine peptidase, regulates sodium currents in JME/CF15 cells, a cystic fibrosis airway epithelial cell line. Am J Physiol Lung Cell Mol Physiol 287:L928-35 (2004) PMID:15246975
  Shipway A et al. Biochemical characterization of prostasin, a channel activating protease. Biochem Biophys Res Commun 324:953-63 (2004) PMID:15474520
